Organism: Homo sapiens

Steps (the source gives no order; links and order are inferred where one step's product is used by another):

Reaction 1: Complex assembly
Equation: Integrin-alpha/Integrin-beta/Talin/Paxillin/Vinculin + ECM [extracellular region] -> ECM/Integrin-alpha/Integrin-beta/Talin/Paxillin/Vinculin
Where:
  Integrin-alpha/Integrin-beta/Talin/Paxillin/Vinculin = complex of Talin (TLN1), Paxillin (PXN), Integrin-beta (ITGB1), Integrin-alpha (ITGA1), Vinculin (VCL)
  ECM = any of Laminin, Collagen, Fibronectin
  Laminin = any of laminin alpha 1 (LAMA1), laminin gamma 3 (LAMC3), laminin alpha 2 (LAMA2), laminin beta 1 (LAMB1), laminin gamma 1 (LAMC1), laminin beta 2 (LAMB2), laminin alpha 4 (LAMA4), laminin alpha 5 (LAMA5), laminin gamma 2 (LAMC2), laminin beta 3 (LAMB3), laminin alpha 3 (LAMA3)
  ECM/Integrin-alpha/Integrin-beta/Talin/Paxillin/Vinculin = complex of Talin (TLN1), Paxillin (PXN), Integrin-beta (ITGB1), Integrin-alpha (ITGA1), Vinculin (VCL), ECM
Followed by: step 2

Reaction 2: Complex assembly
Equation: CSK + calpain 1 (mu/I) large subunit (CAPN1) + Zyxin + FAK (PTK2) + NOLC1 + Tensin (TNS1) + ECM/Integrin-alpha/Integrin-beta/Talin/Paxillin/Vinculin + Actin (ACTA1) + alpha-actinin -> ECM/Integrin-alpha/Integrin-betaTalin/Calpain1/actin/p130cas/FAK/CSK/Paxillin/Vinculin/alpha-actinin
Where:
  alpha-actinin = any of ACTN3, ACTN1, ACTN2, ACTN4
  ECM/Integrin-alpha/Integrin-betaTalin/Calpain1/actin/p130cas/FAK/CSK/Paxillin/Vinculin/alpha-actinin = complex of Zyxin, Integrin-beta (ITGB1), calpain 1 (mu/I) large subunit (CAPN1), CSK, FAK (PTK2), p130CAS (BCAR1), Integrin-alpha (ITGA1), Vinculin (VCL), Paxillin (PXN), Tensin (TNS1), Talin (TLN1), alpha-actinin, Actin (ACTA1), ECM
Followed by: step 3, step 9, step 12

Reaction 3
Equation: CRKL -> CRKL {active}
Catalysed by: ECM/Integrin-alpha/Integrin-betaTalin/Calpain1/actin/p130cas/FAK/CSK/Paxillin/Vinculin/alpha-actinin
Followed by: step 7, step 4, step 8

Reaction 4
Equation: GRF2 (RAPGEF1) -> GRF2 (RAPGEF1) {active}
Catalysed by: CRKL {active}
Followed by: step 5, step 6

Reaction 5
Equation: LRPAP1 -> LRPAP1 {active}
Catalysed by: GRF2 (RAPGEF1) {active}

Reaction 6
Equation: ARHA (RHOA) -> ARHA (RHOA) {inactive}
Catalysed by: GRF2 (RAPGEF1) {active}

Reaction 7
Equation: BCR -> BCR {active}
Catalysed by: CRKL {active}

Reaction 8
Equation: JNK (MAPK8) -> JNK (MAPK8) {active}
Catalysed by: CRKL {active}

Reaction 9
Equation: ARHA (RHOA) + guanosine 5`-triphosphate -> ARHA (RHOA) {active} + nucleoside diphosphate
Catalysed by: ECM/Integrin-alpha/Integrin-betaTalin/Calpain1/actin/p130cas/FAK/CSK/Paxillin/Vinculin/alpha-actinin
Followed by: step 10

Reaction 10
Equation: ROCK1 -> ROCK1 {active}
Catalysed by: ARHA (RHOA) {active}
Followed by: step 11

Reaction 11
Equation: MLCP (PPP1R12B) -> MLCP (PPP1R12B) {inactive}
Catalysed by: ROCK1 {active}

Reaction 12
Equation: SRC -> SRC {active}
Catalysed by: ECM/Integrin-alpha/Integrin-betaTalin/Calpain1/actin/p130cas/FAK/CSK/Paxillin/Vinculin/alpha-actinin

Reaction 13: Complex assembly
Equation: Integrin-alpha/Integrin-beta/Caveolin-1/FYN + ECM [extracellular region] -> ECM/Integrin-alpha/Integrin-beta/Caveolin-1/FYN
Where:
  Integrin-alpha/Integrin-beta/Caveolin-1/FYN = complex of FYN, Caveolin-1 (CAV1), Integrin-beta (ITGB1), Integrin-alpha (ITGA1)
  ECM/Integrin-alpha/Integrin-beta/Caveolin-1/FYN = complex of FYN, Caveolin-1 (CAV1), Integrin-beta (ITGB1), Integrin-alpha (ITGA1), ECM
Followed by: step 14

Reaction 14
Equation: SHC/GRB2/SOS-1 -> SHC/GRB2/SOS-1 {active}
Catalysed by: ECM/Integrin-alpha/Integrin-beta/Caveolin-1/FYN
Where:
  SHC/GRB2/SOS-1 = complex of GRB2, SHC (SHC1), Sos1
  SHC/GRB2/SOS-1 {active} = complex of GRB2, SHC (SHC1), Sos1
Followed by: step 15

Reaction 15
Equation: RAS (HRAS) + guanosine 5`-triphosphate -> RAS (HRAS) {active} + nucleoside diphosphate
Catalysed by: SHC/GRB2/SOS-1 {active}

Reaction 16: Gene expression
Activators (+): MLC (MLC1)

Reaction 17
Equation: MLC (MLC1) -> MLC (MLC1) {inactive}
Catalysed by: MLCP (PPP1R12B)

Members (44): ACTA1, ACTN1, ACTN2, ACTN3, ACTN4, BCAR1, BCR, CAPN1, CAV1, CRKL, CSK, FYN, GRB2, HRAS, ITGA1, ITGB1, LAMA1, LAMA2, LAMA3, LAMA4, LAMA5, LAMB1, LAMB2, LAMB3, LAMC1, LAMC2, LAMC3, LRPAP1, MAPK8, MLC1, NOLC1, PPP1R12B, PTK2, PXN, RAPGEF1, RHOA, ROCK1, SHC1, SOS1, SRC, TLN1, TNS1, VCL, ZYX

Name of the pathway: integrin signaling pathway
BioCarta (as imported by the Pathway Interaction Database) integrinpathway